Pathway figure: Smooth muscle myosin activity in the precapillary smooth muscle cells
Paper: Direct myosin-2 inhibition enhances cerebral perfusion resulting in functional improvement after ischemic stroke. Máté Pénzes, et al. Theranostics. 2020;10(12):5341-5356. PMC7196296, Figure 6

Caption: Regulation of smooth muscle myosin activity in the precapillary smooth muscle cells. SMM is the final effector of small vessel constriction. Actomyosin contraction is regulated through dynamic phosphorylation pattern of myosin light-chains mediated by myosin light-chain kinases (MLCK) and phosphatases (MLCP). Both MLCK and MLCP are under the complex control of several upstream regulators (e.g. Rho-associated kinase (ROCK) and norepinephrine (NE)). However, ROCK is a central hub protein, which modulates essential cellular processes such as protein synthesis, cell growth and cytoskeleton regulation, thus, ROCK inhibition to achieve SMC relaxation would lead to wide range of side effects. By contrast, direct inhibition of myosin by AmBleb (yellow triangles) can relax SMC contraction independently from upstream signaling pathways as we demonstrated in Figure that AmBleb induced actomyosin relaxation could not be overcome by vasoconstriction signaling from NE pathway.
